Ccl4
Organism: Mus musculus
Protein name: C-C motif chemokine 4

Receptors in cell-cell communication lists:
1. Ackr2 (Atypical chemokine receptor 2): listed by Baccin 2020, Cain 2020, CellChatDB v2, CellTalkDB, ConnectomeDB2025, LIANA mouse consensus, NicheNet v1, OmniPath ligrecextra, Skelly 2018; CCL signalling; secreted signaling; inferred from the human pair; Chemokine; secreted ligand; curators' verdict: incorrect; PMID 26740381, 9139699, 9324304, 9405404, 22633458, 29637711, 10699158
2. Ccr5 (C-C chemokine receptor type 5): listed by Baccin 2020, Cain 2020, CellChatDB v2, CellTalkDB, Ding 2016, LIANA mouse consensus, NicheNet v1, OmniPath ligrecextra, Yuzwa 2016; CCL signalling; secreted signaling; KEGG: mmu04060; stimulation; Chemokine; secreted ligand; curators' verdict: correct; PMID 11305915, 11170631, 12070155, 12427015, 20219869, 8663314, 15240137, 9468473, 9334377, 16467191, 12964882, 9790730, 22633458, 16298345, 10498628, 10477718, 10699158, 23597562
3. Ccr1 (C-C chemokine receptor type 1): listed by Baccin 2020, Cain 2020, CellTalkDB, Ding 2016, LIANA mouse consensus, NicheNet v1, OmniPath ligrecextra, Yuzwa 2016; inhibition; Chemokine; secreted ligand; curators' verdict: correct; PMID 7594543, 12070155, 12381680, 15240137, 8530354, 10910894, 10699158, 7545673
4. Ccr3 (Probable C-C chemokine receptor type 3): listed by Baccin 2020, Cain 2020, CellTalkDB, LIANA mouse consensus, NicheNet v1, OmniPath ligrecextra, Skelly 2018, Yuzwa 2016; predicted; stimulation; Chemokine; secreted ligand; curators' verdict: not expressed; PMID 12401480, 7622448, 15240137
5. Ccr8 (C-C chemokine receptor type 8): listed by Baccin 2020, Cain 2020, CellTalkDB, LIANA mouse consensus, NicheNet v1, OmniPath ligrecextra, Skelly 2018, Yuzwa 2016; stimulation; Chemokine; secreted ligand; curators' verdict: not expressed; PMID 9521068, 10699158
6. Ackr4 (Atypical chemokine receptor 4): listed by NicheNet v1, Yuzwa 2016; predicted
7. Cxcr5 (C-X-C chemokine receptor type 5): listed by NicheNet v1, Yuzwa 2016; predicted
8. Cnr2 (Cannabinoid receptor 2): listed by LIANA mouse consensus
9. Gpr152 (Probable G protein-coupled receptor 152): listed by LIANA mouse consensus
10. Gprc5d (G protein-coupled receptor family C group 5 member D): listed by LIANA mouse consensus